# Glycerol-3-phosphate dehydrogenase [NAD+], cytoplasmic (gene GPD1, UniProt Q5EA88, BMDBP00931) (part 27 of 47)

Organism: Bos taurus

## Pathways
De Novo Triacylglycerol Biosynthesis TG(18:1(11Z)/18:3(9Z,12Z,15Z)/22:5(4Z,7Z,10Z,13Z,16Z)) (SMP0074949); De Novo Triacylglycerol Biosynthesis TG(18:1(11Z)/18:3(9Z,12Z,15Z)/22:5(7Z,10Z,13Z,16Z,19Z)) (SMP0074950); De Novo Triacylglycerol Biosynthesis TG(18:1(11Z)/18:3(9Z,12Z,15Z)/22:6(4Z,7Z,10Z,13Z,16Z,19Z)) (SMP0074951); De Novo Triacylglycerol Biosynthesis TG(18:1(11Z)/18:3(9Z,12Z,15Z)/24:0) (SMP0074952); De Novo Triacylglycerol Biosynthesis TG(18:1(11Z)/18:3(9Z,12Z,15Z)/24:1(15Z)) (SMP0074953); De Novo Triacylglycerol Biosynthesis TG(18:1(11Z)/18:4(6Z,9Z,12Z,15Z)/18:4(6Z,9Z,12Z,15Z)) (SMP0074954); De Novo Triacylglycerol Biosynthesis TG(18:1(11Z)/18:4(6Z,9Z,12Z,15Z)/20:0) (SMP0074955); De Novo Triacylglycerol Biosynthesis TG(18:1(11Z)/18:4(6Z,9Z,12Z,15Z)/20:1(11Z)) (SMP0074956); De Novo Triacylglycerol Biosynthesis TG(18:1(11Z)/18:4(6Z,9Z,12Z,15Z)/20:2(11Z,14Z)) (SMP0074957); De Novo Triacylglycerol Biosynthesis TG(18:1(11Z)/18:4(6Z,9Z,12Z,15Z)/20:3(5Z,8Z,11Z)) (SMP0074958); De Novo Triacylglycerol Biosynthesis TG(18:1(11Z)/18:4(6Z,9Z,12Z,15Z)/20:3(8Z,11Z,14Z)) (SMP0074959); De Novo Triacylglycerol Biosynthesis TG(18:1(11Z)/18:4(6Z,9Z,12Z,15Z)/20:4(5Z,8Z,11Z,14Z)) (SMP0074960); De Novo Triacylglycerol Biosynthesis TG(18:1(11Z)/18:4(6Z,9Z,12Z,15Z)/20:4(8Z,11Z,14Z,17Z)) (SMP0074961); De Novo Triacylglycerol Biosynthesis TG(18:1(11Z)/18:4(6Z,9Z,12Z,15Z)/20:5(5Z,8Z,11Z,14Z,17Z)) (SMP0074962); De Novo Triacylglycerol Biosynthesis TG(18:1(11Z)/18:4(6Z,9Z,12Z,15Z)/22:0) (SMP0074963); De Novo Triacylglycerol Biosynthesis TG(18:1(11Z)/18:4(6Z,9Z,12Z,15Z)/22:1(13Z)) (SMP0074964); De Novo Triacylglycerol Biosynthesis TG(18:1(11Z)/18:4(6Z,9Z,12Z,15Z)/22:2(13Z,16Z)) (SMP0074965); De Novo Triacylglycerol Biosynthesis TG(18:1(11Z)/18:4(6Z,9Z,12Z,15Z)/22:4(7Z,10Z,13Z,16Z)) (SMP0074966); De Novo Triacylglycerol Biosynthesis TG(18:1(11Z)/18:4(6Z,9Z,12Z,15Z)/22:5(4Z,7Z,10Z,13Z,16Z)) (SMP0074967); De Novo Triacylglycerol Biosynthesis TG(18:1(11Z)/18:4(6Z,9Z,12Z,15Z)/22:5(7Z,10Z,13Z,16Z,19Z)) (SMP0074968); De Novo Triacylglycerol Biosynthesis TG(18:1(11Z)/18:4(6Z,9Z,12Z,15Z)/22:6(4Z,7Z,10Z,13Z,16Z,19Z)) (SMP0074969); De Novo Triacylglycerol Biosynthesis TG(18:1(11Z)/18:4(6Z,9Z,12Z,15Z)/24:0) (SMP0074970); De Novo Triacylglycerol Biosynthesis TG(18:1(11Z)/18:4(6Z,9Z,12Z,15Z)/24:1(15Z)) (SMP0074971); De Novo Triacylglycerol Biosynthesis TG(18:1(11Z)/20:0/20:0) (SMP0074972); De Novo Triacylglycerol Biosynthesis TG(18:1(11Z)/20:0/20:1(11Z)) (SMP0074973); De Novo Triacylglycerol Biosynthesis TG(18:1(11Z)/20:0/20:2(11Z,14Z)) (SMP0074974); De Novo Triacylglycerol Biosynthesis TG(18:1(11Z)/20:0/20:3(5Z,8Z,11Z)) (SMP0074975); De Novo Triacylglycerol Biosynthesis TG(18:1(11Z)/20:0/20:3(8Z,11Z,14Z)) (SMP0074976); De Novo Triacylglycerol Biosynthesis TG(18:1(11Z)/20:0/20:4(5Z,8Z,11Z,14Z)) (SMP0074977); De Novo Triacylglycerol Biosynthesis TG(18:1(11Z)/20:0/20:4(8Z,11Z,14Z,17Z)) (SMP0074978); De Novo Triacylglycerol Biosynthesis TG(18:1(11Z)/20:0/20:5(5Z,8Z,11Z,14Z,17Z)) (SMP0074979); De Novo Triacylglycerol Biosynthesis TG(18:1(11Z)/20:0/22:0) (SMP0074980); De Novo Triacylglycerol Biosynthesis TG(18:1(11Z)/20:0/22:1(13Z)) (SMP0074981); De Novo Triacylglycerol Biosynthesis TG(18:1(11Z)/20:0/22:2(13Z,16Z)) (SMP0074982); De Novo Triacylglycerol Biosynthesis TG(18:1(11Z)/20:0/22:4(7Z,10Z,13Z,16Z)) (SMP0074983); De Novo Triacylglycerol Biosynthesis TG(18:1(11Z)/20:0/22:5(4Z,7Z,10Z,13Z,16Z)) (SMP0074984); De Novo Triacylglycerol Biosynthesis TG(18:1(11Z)/20:0/22:5(7Z,10Z,13Z,16Z,19Z)) (SMP0074986); De Novo Triacylglycerol Biosynthesis TG(18:1(11Z)/20:0/22:6(4Z,7Z,10Z,13Z,16Z,19Z)) (SMP0074987); De Novo Triacylglycerol Biosynthesis TG(18:1(11Z)/20:0/24:0) (SMP0074988); De Novo Triacylglycerol Biosynthesis TG(18:1(11Z)/20:0/24:1(15Z)) (SMP0074989); De Novo Triacylglycerol Biosynthesis TG(18:1(11Z)/20:1(11Z)/20:1(11Z)) (SMP0074990); De Novo Triacylglycerol Biosynthesis TG(18:1(11Z)/20:1(11Z)/20:2(11Z,14Z)) (SMP0074991); De Novo Triacylglycerol Biosynthesis TG(18:1(11Z)/20:1(11Z)/20:3(5Z,8Z,11Z)) (SMP0074992); De Novo Triacylglycerol Biosynthesis TG(18:1(11Z)/20:1(11Z)/20:3(8Z,11Z,14Z)) (SMP0074993); De Novo Triacylglycerol Biosynthesis TG(18:1(11Z)/20:1(11Z)/20:4(5Z,8Z,11Z,14Z)) (SMP0074994); De Novo Triacylglycerol Biosynthesis TG(18:1(11Z)/20:1(11Z)/20:4(8Z,11Z,14Z,17Z)) (SMP0074995); De Novo Triacylglycerol Biosynthesis TG(18:1(11Z)/20:1(11Z)/20:5(5Z,8Z,11Z,14Z,17Z)) (SMP0074996); De Novo Triacylglycerol Biosynthesis TG(18:1(11Z)/20:1(11Z)/22:0) (SMP0074997); De Novo Triacylglycerol Biosynthesis TG(18:1(11Z)/20:1(11Z)/22:1(13Z)) (SMP0074998); De Novo Triacylglycerol Biosynthesis TG(18:1(11Z)/20:1(11Z)/22:2(13Z,16Z)) (SMP0074999); De Novo Triacylglycerol Biosynthesis TG(18:1(11Z)/20:1(11Z)/22:4(7Z,10Z,13Z,16Z)) (SMP0075000); De Novo Triacylglycerol Biosynthesis TG(18:1(11Z)/20:1(11Z)/22:5(4Z,7Z,10Z,13Z,16Z)) (SMP0075001); De Novo Triacylglycerol Biosynthesis TG(18:1(11Z)/20:1(11Z)/22:5(7Z,10Z,13Z,16Z,19Z)) (SMP0075002); De Novo Triacylglycerol Biosynthesis TG(18:1(11Z)/20:1(11Z)/22:6(4Z,7Z,10Z,13Z,16Z,19Z)) (SMP0075003); De Novo Triacylglycerol Biosynthesis TG(18:1(11Z)/20:1(11Z)/24:0) (SMP0075004); De Novo Triacylglycerol Biosynthesis TG(18:1(11Z)/20:1(11Z)/24:1(15Z)) (SMP0075005); De Novo Triacylglycerol Biosynthesis TG(18:1(11Z)/20:2(11Z,14Z)/20:2(11Z,14Z)) (SMP0075006); De Novo Triacylglycerol Biosynthesis TG(18:1(11Z)/20:2(11Z,14Z)/20:3(5Z,8Z,11Z)) (SMP0075007); De Novo Triacylglycerol Biosynthesis TG(18:1(11Z)/20:2(11Z,14Z)/20:3(8Z,11Z,14Z)) (SMP0075008); De Novo Triacylglycerol Biosynthesis TG(18:1(11Z)/20:2(11Z,14Z)/20:4(5Z,8Z,11Z,14Z)) (SMP0075009); De Novo Triacylglycerol Biosynthesis TG(18:1(11Z)/20:2(11Z,14Z)/20:4(8Z,11Z,14Z,17Z)) (SMP0075010); De Novo Triacylglycerol Biosynthesis TG(18:1(11Z)/20:2(11Z,14Z)/20:5(5Z,8Z,11Z,14Z,17Z)) (SMP0075011); De Novo Triacylglycerol Biosynthesis TG(18:1(11Z)/20:2(11Z,14Z)/22:0) (SMP0075012); De Novo Triacylglycerol Biosynthesis TG(18:1(11Z)/20:2(11Z,14Z)/22:1(13Z)) (SMP0075013); De Novo Triacylglycerol Biosynthesis TG(18:1(11Z)/20:2(11Z,14Z)/22:2(13Z,16Z)) (SMP0075014); De Novo Triacylglycerol Biosynthesis TG(18:1(11Z)/20:2(11Z,14Z)/22:4(7Z,10Z,13Z,16Z)) (SMP0075015); De Novo Triacylglycerol Biosynthesis TG(18:1(11Z)/20:2(11Z,14Z)/22:5(4Z,7Z,10Z,13Z,16Z)) (SMP0075016); De Novo Triacylglycerol Biosynthesis TG(18:1(11Z)/20:2(11Z,14Z)/22:5(7Z,10Z,13Z,16Z,19Z)) (SMP0075017); De Novo Triacylglycerol Biosynthesis TG(18:1(11Z)/20:2(11Z,14Z)/22:6(4Z,7Z,10Z,13Z,16Z,19Z)) (SMP0075018); De Novo Triacylglycerol Biosynthesis TG(18:1(11Z)/20:2(11Z,14Z)/24:0) (SMP0075019); De Novo Triacylglycerol Biosynthesis TG(18:1(11Z)/20:2(11Z,14Z)/24:1(15Z)) (SMP0075020); De Novo Triacylglycerol Biosynthesis TG(18:1(11Z)/20:3(5Z,8Z,11Z)/20:3(5Z,8Z,11Z)) (SMP0075021); De Novo Triacylglycerol Biosynthesis TG(18:1(11Z)/20:3(5Z,8Z,11Z)/20:3(8Z,11Z,14Z)) (SMP0075022); De Novo Triacylglycerol Biosynthesis TG(18:1(11Z)/20:3(5Z,8Z,11Z)/20:4(5Z,8Z,11Z,14Z)) (SMP0075023); De Novo Triacylglycerol Biosynthesis TG(18:1(11Z)/20:3(5Z,8Z,11Z)/20:4(8Z,11Z,14Z,17Z)) (SMP0075024); De Novo Triacylglycerol Biosynthesis TG(18:1(11Z)/20:3(5Z,8Z,11Z)/20:5(5Z,8Z,11Z,14Z,17Z)) (SMP0075025); De Novo Triacylglycerol Biosynthesis TG(18:1(11Z)/20:3(5Z,8Z,11Z)/22:0) (SMP0075026); De Novo Triacylglycerol Biosynthesis TG(18:1(11Z)/20:3(5Z,8Z,11Z)/22:1(13Z)) (SMP0075027); De Novo Triacylglycerol Biosynthesis TG(18:1(11Z)/20:3(5Z,8Z,11Z)/22:2(13Z,16Z)) (SMP0075028); De Novo Triacylglycerol Biosynthesis TG(18:1(11Z)/20:3(5Z,8Z,11Z)/22:4(7Z,10Z,13Z,16Z)) (SMP0075029); De Novo Triacylglycerol Biosynthesis TG(18:1(11Z)/20:3(5Z,8Z,11Z)/22:5(4Z,7Z,10Z,13Z,16Z)) (SMP0075030); De Novo Triacylglycerol Biosynthesis TG(18:1(11Z)/20:3(5Z,8Z,11Z)/22:5(7Z,10Z,13Z,16Z,19Z)) (SMP0075031); De Novo Triacylglycerol Biosynthesis TG(18:1(11Z)/20:3(5Z,8Z,11Z)/22:6(4Z,7Z,10Z,13Z,16Z,19Z)) (SMP0075032); De Novo Triacylglycerol Biosynthesis TG(18:1(11Z)/20:3(5Z,8Z,11Z)/24:0) (SMP0075033); De Novo Triacylglycerol Biosynthesis TG(18:1(11Z)/20:3(5Z,8Z,11Z)/24:1(15Z)) (SMP0075034); De Novo Triacylglycerol Biosynthesis TG(18:1(11Z)/20:3(8Z,11Z,14Z)/20:3(8Z,11Z,14Z)) (SMP0075035); De Novo Triacylglycerol Biosynthesis TG(18:1(11Z)/20:3(8Z,11Z,14Z)/20:4(5Z,8Z,11Z,14Z)) (SMP0075036); De Novo Triacylglycerol Biosynthesis TG(18:1(11Z)/20:3(8Z,11Z,14Z)/20:4(8Z,11Z,14Z,17Z)) (SMP0075037); De Novo Triacylglycerol Biosynthesis TG(18:1(11Z)/20:3(8Z,11Z,14Z)/20:5(5Z,8Z,11Z,14Z,17Z)) (SMP0075038); De Novo Triacylglycerol Biosynthesis TG(18:1(11Z)/20:3(8Z,11Z,14Z)/22:0) (SMP0075039); De Novo Triacylglycerol Biosynthesis TG(18:1(11Z)/20:3(8Z,11Z,14Z)/22:1(13Z)) (SMP0075040); De Novo Triacylglycerol Biosynthesis TG(18:1(11Z)/20:3(8Z,11Z,14Z)/22:2(13Z,16Z)) (SMP0075041); De Novo Triacylglycerol Biosynthesis TG(18:1(11Z)/20:3(8Z,11Z,14Z)/22:4(7Z,10Z,13Z,16Z)) (SMP0075042); De Novo Triacylglycerol Biosynthesis TG(18:1(11Z)/20:3(8Z,11Z,14Z)/22:5(4Z,7Z,10Z,13Z,16Z)) (SMP0075043); De Novo Triacylglycerol Biosynthesis TG(18:1(11Z)/20:3(8Z,11Z,14Z)/22:5(7Z,10Z,13Z,16Z,19Z)) (SMP0075044); De Novo Triacylglycerol Biosynthesis TG(18:1(11Z)/20:3(8Z,11Z,14Z)/22:6(4Z,7Z,10Z,13Z,16Z,19Z)) (SMP0075045); De Novo Triacylglycerol Biosynthesis TG(18:1(11Z)/20:3(8Z,11Z,14Z)/24:0) (SMP0075046); De Novo Triacylglycerol Biosynthesis TG(18:1(11Z)/20:3(8Z,11Z,14Z)/24:1(15Z)) (SMP0075047); De Novo Triacylglycerol Biosynthesis TG(18:1(11Z)/20:4(5Z,8Z,11Z,14Z)/20:4(5Z,8Z,11Z,14Z)) (SMP0075048); De Novo Triacylglycerol Biosynthesis TG(18:1(11Z)/20:4(5Z,8Z,11Z,14Z)/20:4(8Z,11Z,14Z,17Z)) (SMP0075049); De Novo Triacylglycerol Biosynthesis TG(18:1(11Z)/20:4(5Z,8Z,11Z,14Z)/20:5(5Z,8Z,11Z,14Z,17Z)) (SMP0075050); De Novo Triacylglycerol Biosynthesis TG(18:1(11Z)/20:4(5Z,8Z,11Z,14Z)/22:0) (SMP0075051); De Novo Triacylglycerol Biosynthesis TG(18:1(11Z)/20:4(5Z,8Z,11Z,14Z)/22:1(13Z)) (SMP0075052); De Novo Triacylglycerol Biosynthesis TG(18:1(11Z)/20:4(5Z,8Z,11Z,14Z)/22:2(13Z,16Z)) (SMP0075053); De Novo Triacylglycerol Biosynthesis TG(18:1(11Z)/20:4(5Z,8Z,11Z,14Z)/22:4(7Z,10Z,13Z,16Z)) (SMP0075054); De Novo Triacylglycerol Biosynthesis TG(18:1(11Z)/20:4(5Z,8Z,11Z,14Z)/22:5(4Z,7Z,10Z,13Z,16Z)) (SMP0075055); De Novo Triacylglycerol Biosynthesis TG(18:1(11Z)/20:4(5Z,8Z,11Z,14Z)/22:5(7Z,10Z,13Z,16Z,19Z)) (SMP0075056); De Novo Triacylglycerol Biosynthesis TG(18:1(11Z)/20:4(5Z,8Z,11Z,14Z)/22:6(4Z,7Z,10Z,13Z,16Z,19Z)) (SMP0075057); De Novo Triacylglycerol Biosynthesis TG(18:1(11Z)/20:4(5Z,8Z,11Z,14Z)/24:0) (SMP0075058); De Novo Triacylglycerol Biosynthesis TG(18:1(11Z)/20:4(5Z,8Z,11Z,14Z)/24:1(15Z)) (SMP0075059); De Novo Triacylglycerol Biosynthesis TG(18:1(11Z)/20:4(8Z,11Z,14Z,17Z)/20:4(8Z,11Z,14Z,17Z)) (SMP0075060); De Novo Triacylglycerol Biosynthesis TG(18:1(11Z)/20:4(8Z,11Z,14Z,17Z)/20:5(5Z,8Z,11Z,14Z,17Z)) (SMP0075061); De Novo Triacylglycerol Biosynthesis TG(18:1(11Z)/20:4(8Z,11Z,14Z,17Z)/22:0) (SMP0075062); De Novo Triacylglycerol Biosynthesis TG(18:1(11Z)/20:4(8Z,11Z,14Z,17Z)/22:1(13Z)) (SMP0075063); De Novo Triacylglycerol Biosynthesis TG(18:1(11Z)/20:4(8Z,11Z,14Z,17Z)/22:2(13Z,16Z)) (SMP0075064); De Novo Triacylglycerol Biosynthesis TG(18:1(11Z)/20:4(8Z,11Z,14Z,17Z)/22:4(7Z,10Z,13Z,16Z)) (SMP0075065); De Novo Triacylglycerol Biosynthesis TG(18:1(11Z)/20:4(8Z,11Z,14Z,17Z)/22:5(4Z,7Z,10Z,13Z,16Z)) (SMP0075066); De Novo Triacylglycerol Biosynthesis TG(18:1(11Z)/20:4(8Z,11Z,14Z,17Z)/22:5(7Z,10Z,13Z,16Z,19Z)) (SMP0075067); De Novo Triacylglycerol Biosynthesis TG(18:1(11Z)/20:4(8Z,11Z,14Z,17Z)/22:6(4Z,7Z,10Z,13Z,16Z,19Z)) (SMP0075068); De Novo Triacylglycerol Biosynthesis TG(18:1(11Z)/20:4(8Z,11Z,14Z,17Z)/24:0) (SMP0075069); De Novo Triacylglycerol Biosynthesis TG(18:1(11Z)/20:4(8Z,11Z,14Z,17Z)/24:1(15Z)) (SMP0075070); De Novo Triacylglycerol Biosynthesis TG(18:1(11Z)/20:5(5Z,8Z,11Z,14Z,17Z)/20:5(5Z,8Z,11Z,14Z,17Z)) (SMP0075071); De Novo Triacylglycerol Biosynthesis TG(18:1(11Z)/20:5(5Z,8Z,11Z,14Z,17Z)/22:0) (SMP0075072); De Novo Triacylglycerol Biosynthesis TG(18:1(11Z)/20:5(5Z,8Z,11Z,14Z,17Z)/22:1(13Z)) (SMP0075073); De Novo Triacylglycerol Biosynthesis TG(18:1(11Z)/20:5(5Z,8Z,11Z,14Z,17Z)/22:2(13Z,16Z)) (SMP0075074); De Novo Triacylglycerol Biosynthesis TG(18:1(11Z)/20:5(5Z,8Z,11Z,14Z,17Z)/22:4(7Z,10Z,13Z,16Z)) (SMP0075075); De Novo Triacylglycerol Biosynthesis TG(18:1(11Z)/20:5(5Z,8Z,11Z,14Z,17Z)/22:5(4Z,7Z,10Z,13Z,16Z)) (SMP0075076); De Novo Triacylglycerol Biosynthesis TG(18:1(11Z)/20:5(5Z,8Z,11Z,14Z,17Z)/22:5(7Z,10Z,13Z,16Z,19Z)) (SMP0075077); De Novo Triacylglycerol Biosynthesis TG(18:1(11Z)/20:5(5Z,8Z,11Z,14Z,17Z)/22:6(4Z,7Z,10Z,13Z,16Z,19Z)) (SMP0075078); De Novo Triacylglycerol Biosynthesis TG(18:1(11Z)/20:5(5Z,8Z,11Z,14Z,17Z)/24:0) (SMP0075079); De Novo Triacylglycerol Biosynthesis TG(18:1(11Z)/20:5(5Z,8Z,11Z,14Z,17Z)/24:1(15Z)) (SMP0075080); De Novo Triacylglycerol Biosynthesis TG(18:1(11Z)/22:0/22:0) (SMP0075081); De Novo Triacylglycerol Biosynthesis TG(18:1(11Z)/22:0/22:1(13Z)) (SMP0075082); De Novo Triacylglycerol Biosynthesis TG(18:1(11Z)/22:0/22:2(13Z,16Z)) (SMP0075083); De Novo Triacylglycerol Biosynthesis TG(18:1(11Z)/22:0/22:4(7Z,10Z,13Z,16Z)) (SMP0075084); De Novo Triacylglycerol Biosynthesis TG(18:1(11Z)/22:0/22:5(4Z,7Z,10Z,13Z,16Z)) (SMP0075085); De Novo Triacylglycerol Biosynthesis TG(18:1(11Z)/22:0/22:5(7Z,10Z,13Z,16Z,19Z)) (SMP0075086); De Novo Triacylglycerol Biosynthesis TG(18:1(11Z)/22:0/22:6(4Z,7Z,10Z,13Z,16Z,19Z)) (SMP0075087); De Novo Triacylglycerol Biosynthesis TG(18:1(11Z)/22:0/24:0) (SMP0075088); De Novo Triacylglycerol Biosynthesis TG(18:1(11Z)/22:0/24:1(15Z)) (SMP0075089); De Novo Triacylglycerol Biosynthesis TG(18:1(11Z)/22:1(13Z)/22:1(13Z)) (SMP0075090); De Novo Triacylglycerol Biosynthesis TG(18:1(11Z)/22:1(13Z)/22:2(13Z,16Z)) (SMP0075091); De Novo Triacylglycerol Biosynthesis TG(18:1(11Z)/22:1(13Z)/22:4(7Z,10Z,13Z,16Z)) (SMP0075092); De Novo Triacylglycerol Biosynthesis TG(18:1(11Z)/22:1(13Z)/22:5(4Z,7Z,10Z,13Z,16Z)) (SMP0075093); De Novo Triacylglycerol Biosynthesis TG(18:1(11Z)/22:1(13Z)/22:5(7Z,10Z,13Z,16Z,19Z)) (SMP0075094); De Novo Triacylglycerol Biosynthesis TG(18:1(11Z)/22:1(13Z)/22:6(4Z,7Z,10Z,13Z,16Z,19Z)) (SMP0075095); De Novo Triacylglycerol Biosynthesis TG(18:1(11Z)/22:1(13Z)/24:0) (SMP0075096); De Novo Triacylglycerol Biosynthesis TG(18:1(11Z)/22:1(13Z)/24:1(15Z)) (SMP0075097); De Novo Triacylglycerol Biosynthesis TG(18:1(11Z)/22:2(13Z,16Z)/22:2(13Z,16Z)) (SMP0075098); De Novo Triacylglycerol Biosynthesis TG(18:1(11Z)/22:2(13Z,16Z)/22:4(7Z,10Z,13Z,16Z)) (SMP0075099); De Novo Triacylglycerol Biosynthesis TG(18:1(11Z)/22:2(13Z,16Z)/22:5(4Z,7Z,10Z,13Z,16Z)) (SMP0075100); De Novo Triacylglycerol Biosynthesis TG(18:1(11Z)/22:2(13Z,16Z)/22:5(7Z,10Z,13Z,16Z,19Z)) (SMP0075101); De Novo Triacylglycerol Biosynthesis TG(18:1(11Z)/22:2(13Z,16Z)/22:6(4Z,7Z,10Z,13Z,16Z,19Z)) (SMP0075102); De Novo Triacylglycerol Biosynthesis TG(18:1(11Z)/22:2(13Z,16Z)/24:0) (SMP0075103); De Novo Triacylglycerol Biosynthesis TG(18:1(11Z)/22:2(13Z,16Z)/24:1(15Z)) (SMP0075104); De Novo Triacylglycerol Biosynthesis TG(18:1(11Z)/22:4(7Z,10Z,13Z,16Z)/22:4(7Z,10Z,13Z,16Z)) (SMP0075105); De Novo Triacylglycerol Biosynthesis TG(18:1(11Z)/22:4(7Z,10Z,13Z,16Z)/22:5(4Z,7Z,10Z,13Z,16Z)) (SMP0075106); De Novo Triacylglycerol Biosynthesis TG(18:1(11Z)/22:4(7Z,10Z,13Z,16Z)/22:5(7Z,10Z,13Z,16Z,19Z)) (SMP0075107); De Novo Triacylglycerol Biosynthesis TG(18:1(11Z)/22:4(7Z,10Z,13Z,16Z)/22:6(4Z,7Z,10Z,13Z,16Z,19Z)) (SMP0075108); De Novo Triacylglycerol Biosynthesis TG(18:1(11Z)/22:4(7Z,10Z,13Z,16Z)/24:0) (SMP0075109); De Novo Triacylglycerol Biosynthesis TG(18:1(11Z)/22:4(7Z,10Z,13Z,16Z)/24:1(15Z)) (SMP0075110); De Novo Triacylglycerol Biosynthesis TG(18:1(11Z)/22:5(4Z,7Z,10Z,13Z,16Z)/22:5(4Z,7Z,10Z,13Z,16Z)) (SMP0075111); De Novo Triacylglycerol Biosynthesis TG(18:1(11Z)/22:5(4Z,7Z,10Z,13Z,16Z)/22:5(7Z,10Z,13Z,16Z,19Z)) (SMP0075112); De Novo Triacylglycerol Biosynthesis TG(18:1(11Z)/22:5(4Z,7Z,10Z,13Z,16Z)/22:6(4Z,7Z,10Z,13Z,16Z,19Z)) (SMP0075113); De Novo Triacylglycerol Biosynthesis TG(18:1(11Z)/22:5(4Z,7Z,10Z,13Z,16Z)/24:0) (SMP0075114); De Novo Triacylglycerol Biosynthesis TG(18:1(11Z)/22:5(4Z,7Z,10Z,13Z,16Z)/24:1(15Z)) (SMP0075115); De Novo Triacylglycerol Biosynthesis TG(18:1(11Z)/22:5(7Z,10Z,13Z,16Z,19Z)/22:5(7Z,10Z,13Z,16Z,19Z)) (SMP0075116); De Novo Triacylglycerol Biosynthesis TG(18:1(11Z)/22:5(7Z,10Z,13Z,16Z,19Z)/22:6(4Z,7Z,10Z,13Z,16Z,19Z)) (SMP0075117); De Novo Triacylglycerol Biosynthesis TG(18:1(11Z)/22:5(7Z,10Z,13Z,16Z,19Z)/24:0) (SMP0075118); De Novo Triacylglycerol Biosynthesis TG(18:1(11Z)/22:5(7Z,10Z,13Z,16Z,19Z)/24:1(15Z)) (SMP0075119); De Novo Triacylglycerol Biosynthesis TG(18:1(11Z)/22:6(4Z,7Z,10Z,13Z,16Z,19Z)/22:6(4Z,7Z,10Z,13Z,16Z,19Z)) (SMP0075120); De Novo Triacylglycerol Biosynthesis TG(18:1(11Z)/22:6(4Z,7Z,10Z,13Z,16Z,19Z)/24:0) (SMP0075121); De Novo Triacylglycerol Biosynthesis TG(18:1(11Z)/22:6(4Z,7Z,10Z,13Z,16Z,19Z)/24:1(15Z)) (SMP0075122); De Novo Triacylglycerol Biosynthesis TG(18:1(11Z)/24:0/24:0) (SMP0075123); De Novo Triacylglycerol Biosynthesis TG(18:1(11Z)/24:0/24:1(15Z)) (SMP0075124); De Novo Triacylglycerol Biosynthesis TG(18:1(11Z)/24:1(15Z)/24:1(15Z)) (SMP0075125); De Novo Triacylglycerol Biosynthesis TG(18:1(9Z)/18:1(9Z)/18:1(9Z)) (SMP0075126); De Novo Triacylglycerol Biosynthesis TG(18:1(9Z)/18:1(9Z)/18:2(9Z,12Z)) (SMP0075127); De Novo Triacylglycerol Biosynthesis TG(18:1(9Z)/18:1(9Z)/18:3(6Z,9Z,12Z)) (SMP0075128); De Novo Triacylglycerol Biosynthesis TG(18:1(9Z)/18:1(9Z)/18:3(9Z,12Z,15Z)) (SMP0075129); De Novo Triacylglycerol Biosynthesis TG(18:1(9Z)/18:1(9Z)/18:4(6Z,9Z,12Z,15Z)) (SMP0075130); De Novo Triacylglycerol Biosynthesis TG(18:1(9Z)/18:1(9Z)/20:0) (SMP0075131); De Novo Triacylglycerol Biosynthesis TG(18:1(9Z)/18:1(9Z)/20:1(11Z)) (SMP0075132); De Novo Triacylglycerol Biosynthesis TG(18:1(9Z)/18:1(9Z)/20:2(11Z,14Z)) (SMP0075133); De Novo Triacylglycerol Biosynthesis TG(18:1(9Z)/18:1(9Z)/20:3(5Z,8Z,11Z)) (SMP0075134); De Novo Triacylglycerol Biosynthesis TG(18:1(9Z)/18:1(9Z)/20:3(8Z,11Z,14Z)) (SMP0075135); De Novo Triacylglycerol Biosynthesis TG(18:1(9Z)/18:1(9Z)/20:4(5Z,8Z,11Z,14Z)) (SMP0075136); De Novo Triacylglycerol Biosynthesis TG(18:1(9Z)/18:1(9Z)/20:4(8Z,11Z,14Z,17Z)) (SMP0075137); De Novo Triacylglycerol Biosynthesis TG(18:1(9Z)/18:1(9Z)/20:5(5Z,8Z,11Z,14Z,17Z)) (SMP0075138); De Novo Triacylglycerol Biosynthesis TG(18:1(9Z)/18:1(9Z)/22:0) (SMP0075139); De Novo Triacylglycerol Biosynthesis TG(18:1(9Z)/18:1(9Z)/22:1(13Z)) (SMP0075140); De Novo Triacylglycerol Biosynthesis TG(18:1(9Z)/18:1(9Z)/22:2(13Z,16Z)) (SMP0075141); De Novo Triacylglycerol Biosynthesis TG(18:1(9Z)/18:1(9Z)/22:4(7Z,10Z,13Z,16Z)) (SMP0075142); De Novo Triacylglycerol Biosynthesis TG(18:1(9Z)/18:1(9Z)/22:5(4Z,7Z,10Z,13Z,16Z)) (SMP0075143); De Novo Triacylglycerol Biosynthesis TG(18:1(9Z)/18:1(9Z)/22:5(7Z,10Z,13Z,16Z,19Z)) (SMP0075144); De Novo Triacylglycerol Biosynthesis TG(18:1(9Z)/18:1(9Z)/22:6(4Z,7Z,10Z,13Z,16Z,19Z)) (SMP0075145); De Novo Triacylglycerol Biosynthesis TG(18:1(9Z)/18:1(9Z)/24:0) (SMP0075146); De Novo Triacylglycerol Biosynthesis TG(18:1(9Z)/18:1(9Z)/24:1(15Z)) (SMP0075147); De Novo Triacylglycerol Biosynthesis TG(18:1(9Z)/18:2(9Z,12Z)/18:2(9Z,12Z)) (SMP0075148); De Novo Triacylglycerol Biosynthesis TG(18:1(9Z)/18:2(9Z,12Z)/18:3(6Z,9Z,12Z)) (SMP0075149); De Novo Triacylglycerol Biosynthesis TG(18:1(9Z)/18:2(9Z,12Z)/18:3(9Z,12Z,15Z)) (SMP0075150); De Novo Triacylglycerol Biosynthesis TG(18:1(9Z)/18:2(9Z,12Z)/18:4(6Z,9Z,12Z,15Z)) (SMP0075151); De Novo Triacylglycerol Biosynthesis TG(18:1(9Z)/18:2(9Z,12Z)/20:0) (SMP0075152); De Novo Triacylglycerol Biosynthesis TG(18:1(9Z)/18:2(9Z,12Z)/20:1(11Z)) (SMP0075153); De Novo Triacylglycerol Biosynthesis TG(18:1(9Z)/18:2(9Z,12Z)/20:2(11Z,14Z)) (SMP0075154); De Novo Triacylglycerol Biosynthesis TG(18:1(9Z)/18:2(9Z,12Z)/20:3(5Z,8Z,11Z)) (SMP0075155); De Novo Triacylglycerol Biosynthesis TG(18:1(9Z)/18:2(9Z,12Z)/20:3(8Z,11Z,14Z)) (SMP0075156); De Novo Triacylglycerol Biosynthesis TG(18:1(9Z)/18:2(9Z,12Z)/20:4(5Z,8Z,11Z,14Z)) (SMP0075157); De Novo Triacylglycerol Biosynthesis TG(18:1(9Z)/18:2(9Z,12Z)/20:4(8Z,11Z,14Z,17Z)) (SMP0075158); De Novo Triacylglycerol Biosynthesis TG(18:1(9Z)/18:2(9Z,12Z)/20:5(5Z,8Z,11Z,14Z,17Z)) (SMP0075159); De Novo Triacylglycerol Biosynthesis TG(18:1(9Z)/18:2(9Z,12Z)/22:0) (SMP0075160); De Novo Triacylglycerol Biosynthesis TG(18:1(9Z)/18:2(9Z,12Z)/22:1(13Z)) (SMP0075161); De Novo Triacylglycerol Biosynthesis TG(18:1(9Z)/18:2(9Z,12Z)/22:2(13Z,16Z)) (SMP0075162); De Novo Triacylglycerol Biosynthesis TG(18:1(9Z)/18:2(9Z,12Z)/22:4(7Z,10Z,13Z,16Z)) (SMP0075163); De Novo Triacylglycerol Biosynthesis TG(18:1(9Z)/18:2(9Z,12Z)/22:5(4Z,7Z,10Z,13Z,16Z)) (SMP0075164); De Novo Triacylglycerol Biosynthesis TG(18:1(9Z)/18:2(9Z,12Z)/22:5(7Z,10Z,13Z,16Z,19Z)) (SMP0075165); De Novo Triacylglycerol Biosynthesis TG(18:1(9Z)/18:2(9Z,12Z)/22:6(4Z,7Z,10Z,13Z,16Z,19Z)) (SMP0075166); De Novo Triacylglycerol Biosynthesis TG(18:1(9Z)/18:2(9Z,12Z)/24:0) (SMP0075167); De Novo Triacylglycerol Biosynthesis TG(18:1(9Z)/18:2(9Z,12Z)/24:1(15Z)) (SMP0075168); De Novo Triacylglycerol Biosynthesis TG(18:1(9Z)/18:3(6Z,9Z,12Z)/18:3(6Z,9Z,12Z)) (SMP0075169); De Novo Triacylglycerol Biosynthesis TG(18:1(9Z)/18:3(6Z,9Z,12Z)/18:3(9Z,12Z,15Z)) (SMP0075170); De Novo Triacylglycerol Biosynthesis TG(18:1(9Z)/18:3(6Z,9Z,12Z)/18:4(6Z,9Z,12Z,15Z)) (SMP0075171); De Novo Triacylglycerol Biosynthesis TG(18:1(9Z)/18:3(6Z,9Z,12Z)/20:0) (SMP0075172); De Novo Triacylglycerol Biosynthesis TG(18:1(9Z)/18:3(6Z,9Z,12Z)/20:1(11Z)) (SMP0075173); De Novo Triacylglycerol Biosynthesis TG(18:1(9Z)/18:3(6Z,9Z,12Z)/20:2(11Z,14Z)) (SMP0075174); De Novo Triacylglycerol Biosynthesis TG(18:1(9Z)/18:3(6Z,9Z,12Z)/20:3(5Z,8Z,11Z)) (SMP0075175); De Novo Triacylglycerol Biosynthesis TG(18:1(9Z)/18:3(6Z,9Z,12Z)/20:3(8Z,11Z,14Z)) (SMP0075176); De Novo Triacylglycerol Biosynthesis TG(18:1(9Z)/18:3(6Z,9Z,12Z)/20:4(5Z,8Z,11Z,14Z)) (SMP0075177); De Novo Triacylglycerol Biosynthesis TG(18:1(9Z)/18:3(6Z,9Z,12Z)/20:4(8Z,11Z,14Z,17Z)) (SMP0075178); De Novo Triacylglycerol Biosynthesis TG(18:1(9Z)/18:3(6Z,9Z,12Z)/20:5(5Z,8Z,11Z,14Z,17Z)) (SMP0075179); De Novo Triacylglycerol Biosynthesis TG(18:1(9Z)/18:3(6Z,9Z,12Z)/22:0) (SMP0075180); De Novo Triacylglycerol Biosynthesis TG(18:1(9Z)/18:3(6Z,9Z,12Z)/22:1(13Z)) (SMP0075181); De Novo Triacylglycerol Biosynthesis TG(18:1(9Z)/18:3(6Z,9Z,12Z)/22:2(13Z,16Z)) (SMP0075182); De Novo Triacylglycerol Biosynthesis TG(18:1(9Z)/18:3(6Z,9Z,12Z)/22:4(7Z,10Z,13Z,16Z)) (SMP0075183); De Novo Triacylglycerol Biosynthesis TG(18:1(9Z)/18:3(6Z,9Z,12Z)/22:5(4Z,7Z,10Z,13Z,16Z)) (SMP0075184); De Novo Triacylglycerol Biosynthesis TG(18:1(9Z)/18:3(6Z,9Z,12Z)/22:5(7Z,10Z,13Z,16Z,19Z)) (SMP0075186); De Novo Triacylglycerol Biosynthesis TG(18:1(9Z)/18:3(6Z,9Z,12Z)/22:6(4Z,7Z,10Z,13Z,16Z,19Z)) (SMP0075187); De Novo Triacylglycerol Biosynthesis TG(18:1(9Z)/18:3(6Z,9Z,12Z)/24:0) (SMP0075188); De Novo Triacylglycerol Biosynthesis TG(18:1(9Z)/18:3(6Z,9Z,12Z)/24:1(15Z)) (SMP0075189); De Novo Triacylglycerol Biosynthesis TG(18:1(9Z)/18:3(9Z,12Z,15Z)/18:3(9Z,12Z,15Z)) (SMP0075190)